MNXR187307: 12,13beta-epoxy-beta-amyrin monohydroxylase

Reaction: 12,13beta-epoxy-16beta-hydroxy-beta-amyrin + Flavin + H2O = 12,13beta-epoxy-beta-amyrin + Reduced flavin + O2
Not balanced or not checked.

The same reaction in each source database:
- ModelSEED rxn47171 (12,13beta-epoxy-beta-amyrin monohydroxylase): O2 + Reduced flavin + 12,13beta-epoxy-beta-amyrin = H2O + H+ + Flavin + 12,13beta-epoxy-16beta-hydroxy-beta-amyrin
